MNXR167991: reaction in the MetaNetX namespace

Reaction: N-hexadecanoyl-1,2-di-(9Z-octadecenoyl)-sn-glycero-3-phosphoethanolamine (MNXM145608) + hexadecanoyl-sn-glycero-3-phosphocholine (MNXM727765) = 1,2-dihexadecanoyl-sn-glycero-3-phosphocholine (MNXM32122) + 1,2-di-(9Z-octadecenoyl)-sn-glycero-3-phosphoethanolamine (MNXM737425)
Not balanced or not checked.
Compounds:
- N-hexadecanoyl-1,2-di-(9Z-octadecenoyl)-sn-glycero-3-phosphoethanolamine (MNXM145608; chebi:78097), C57H107NO9P, charge -1, SMILES CCCCCCCC/C=C\CCCCCCCC(=O)OC[C@H](COP(=O)([O-])OCCNC(=O)CCCCCCCCCCCCCCC)OC(=O)CCCCCCC/C=C\CCCCCCCC
- hexadecanoyl-sn-glycero-3-phosphocholine (MNXM727765; chebi:64563), C8H18NO6P*2, charge 0, SMILES [*]OC[C@H](COP(=O)([O-])OCC[N+](C)(C)C)O[*]
- 1,2-dihexadecanoyl-sn-glycero-3-phosphocholine (MNXM32122; chebi:72999), C40H80NO8P, charge 0, SMILES CCCCCCCCCCCCCCCC(=O)OC[C@H](COP(=O)([O-])OCC[N+](C)(C)C)OC(=O)CCCCCCCCCCCCCCC
- 1,2-di-(9Z-octadecenoyl)-sn-glycero-3-phosphoethanolamine (MNXM737425; chebi:74986), C41H78NO8P, charge 0, SMILES CCCCCCCC/C=C\CCCCCCCC(=O)OC[C@H](COP(=O)([O-])OCC[NH3+])OC(=O)CCCCCCC/C=C\CCCCCCCC

The same reaction in each source database:
- Rhea 41360: 1,2-di-(9Z-octadecenoyl)-sn-glycero-3-phosphoethanolamine + 1,2-dihexadecanoyl-sn-glycero-3-phosphocholine = hexadecanoyl-sn-glycero-3-phosphocholine + N-hexadecanoyl-1,2-di-(9Z-octadecenoyl)-sn-glycero-3-phosphoethanolamine + H(+)
